EC 1.1.1.205: IMP dehydrogenase (BRENDA) (part 5 of 15)
IC50 in Homo sapiens: 0.000093 mM for (2-[[(2E)-4-(4-hydroxy-6-methoxy-7-methyl-3-oxo-1,3-dihydro-2-benzofuran-5-yl)-2-methylbut-2-en-1-yl](sulfamoyl)amino]ethyl)phosphonic acid (isozyme IMPDH II IC50: 93 nM) [Watkins 2006]; 0.000096 mM for [(3E)-5-(4-hydroxy-6-methoxy-7-methyl-3-oxo-1,3-dihydro-2-benzofuran-5-yl)-3-methylpent-3-en-1-yl]phosphonic acid (isozyme IMPDH II IC50: 96 nM) [Watkins 2006]; 0.000132 mM for (2-[[(2E)-4-(6-ethyl-4-hydroxy-7-methyl-3-oxo-1,3-dihydro-2-benzofuran-5-yl)-2-methylbut-2-en-1-yl](methyl)amino]ethyl)phosphonic acid (isozyme IMPDH II IC50: 132 nM) [Watkins 2006]; 0.000168 mM for [(2E)-4-(4-hydroxy-6-methoxy-7-methyl-3-oxo-1,3-dihydro-2-benzofuran-5-yl)-2-methylbut-2-en-1-yl]phosphonic acid (isozyme IMPDH II IC50: 168 nM) [Watkins 2006]; 0.000246 mM for ([[(2E)-4-(4-hydroxy-6-methoxy-7-methyl-3-oxo-1,3-dihydro-2-benzofuran-5-yl)-2-methylbut-2-en-1-yl]oxy]methyl)phosphonic acid (isozyme IMPDH II IC50: 246 nM) [Watkins 2006]; 0.000254 mM for 7-hydroxy-5-methoxy-4-methyl-6-(3-methylbut-2-en-1-yl)-2-benzofuran-1(3H)-one (isozyme IMPDH II IC50: 254 nM) [Watkins 2006]; 0.000273 mM for 7-hydroxy-5-methoxy-6-[(2E)-4-methoxy-3-methylbut-2-en-1-yl]-4-methyl-2-benzofuran-1(3H)-one (isozyme IMPDH II IC50: 273 nM) [Watkins 2006]; 0.000289 mM for dimethyl [(2E)-4-(4-hydroxy-6-methoxy-7-methyl-3-oxo-1,3-dihydro-2-benzofuran-5-yl)-2-methylbut-2-en-1-yl]phosphonate (isozyme IMPDH II IC50: 289 nM) [Watkins 2006]; 0.000498 mM for (2-[[(2E)-4-(4-hydroxy-6-methoxy-7-methyl-3-oxo-1,3-dihydro-2-benzofuran-5-yl)-2-methylbut-2-en-1-yl](methylsulfonyl)amino]ethyl)phosphonic acid (isozyme IMPDH II IC50: 498 nM) [Watkins 2006]; 0.000499 mM for (2-[[(2E)-4-(4-hydroxy-6-methoxy-7-methyl-3-oxo-1,3-dihydro-2-benzofuran-5-yl)-2-methylbut-2-en-1-yl]amino]ethyl)phosphonic acid (isozyme IMPDH II IC50: 499 nM) [Watkins 2006]; 0.000506 mM for [(1E,3E)-5-(4-hydroxy-6-methoxy-7-methyl-3-oxo-1,3-dihydro-2-benzofuran-5-yl)-3-methylpenta-1,3-dien-1-yl]phosphonic acid (isozyme IMPDH II IC50: 506 nM) [Watkins 2006]; 0.000749 mM for (2-[formyl[(2E)-4-(4-hydroxy-6-methoxy-7-methyl-3-oxo-1,3-dihydro-2-benzofuran-5-yl)-2-methylbut-2-en-1-yl]amino]ethyl)phosphonic acid (isozyme IMPDH II IC50: 749 nM) [Watkins 2006]; 0.000785 mM for (2-[acetyl[(2E)-4-(4-hydroxy-6-methoxy-7-methyl-3-oxo-1,3-dihydro-2-benzofuran-5-yl)-2-methylbut-2-en-1-yl]amino]ethyl)phosphonic acid (isozyme IMPDH II IC50: 785 nM) [Watkins 2006]; 0.001 mM for [(2E)-4-(4-hydroxy-6-methoxy-7-methyl-3-oxo-1,3-dihydro-2-benzofuran-5-yl)-2-methylbut-2-en-1-yl]phosphoramidic acid (isozyme IMPDH II IC50: above 0.001 mM) [Watkins 2006]
IC50 in Homo sapiens: 0.001 mM for dimethyl (2-[[(2E)-4-(4-hydroxy-6-methoxy-7-methyl-3-oxo-1,3-dihydro-2-benzofuran-5-yl)-2-methylbut-2-en-1-yl]amino]ethyl)phosphonate (isozyme IMPDH II IC50: above 0.001 mM) [Watkins 2006]; 0.001 mM for (2-[[(2E)-4-(4-hydroxy-6-methoxy-7-methyl-3-oxo-1,3-dihydro-2-benzofuran-5-yl)-2-methylbut-2-en-1-yl](methyl)amino]ethyl)phosphonic acid (isozyme IMPDH II IC50: above 0.001 mM) [Watkins 2006]; 0.0000992 mM for Mycophenolic acid (IC50: 99.2 nM with umbilical vein endothelial cells, 128 nM with Jurkat cells, inhibits the enzyme in vivo and in vitro, mycophenolic acid inhibits tumor-associated angiogenesis and is used as clinical drug in immunosuppression) [Chong 2006]; 0.000128 mM for Mycophenolic acid (IC50: 99.2 nM with umbilical vein endothelial cells, 128 nM with Jurkat cells, inhibits the enzyme in vivo and in vitro, mycophenolic acid inhibits tumor-associated angiogenesis and is used as clinical drug in immunosuppression) [Chong 2006]; 0.000005 mM for 7-methoxy-2-(3-methylphenyl)-6-(1,3-oxazol-5-yl)quinolin-4(1H)-one [Hedstrom 2009]; 0.000005 mM for N-(5-phenyl-1,3-oxazol-2-yl)isoquinolin-6-amine [Hedstrom 2009]; 0.000007 mM for 2-[methyl[2-(2-[[3-(1,3-oxazol-5-yl)-1H-indol-6-yl]amino]-1,3-oxazol-5-yl)phenyl]amino]-2-oxoethyl acetate [Hedstrom 2009]; 0.000012 mM for N-[2-(2-[[3-methoxy-4-(1,3-oxazol-5-yl)phenyl]amino]-1,3-oxazol-5-yl)phenyl]-N-methyl-2-morpholin-4-ylacetamide [Hedstrom 2009]; 0.000013 mM for 7-methoxy-6-(1,3-oxazol-5-yl)-3-(2-pyridin-4-ylethyl)-2-thioxo-2,3-dihydroquinazolin-4(1H)-one [Hedstrom 2009]; 0.000016 mM for phenyl N'-cyano-N-(3-[cyano[3-methoxy-4-(1,3-oxazol-5-yl)phenyl]carbamimidamido]benzyl)imidocarbamate [Hedstrom 2009]; 0.000017 mM for N-[1-[6-(4-ethylpiperazin-1-yl)pyridin-3-yl]-1-methylethyl]-2-fluoro-9-oxo-9,10-dihydroacridine-3-carboxamide [Hedstrom 2009]; 0.000018 mM for 4-[[3-methoxy-4-(1,3-oxazol-5-yl)phenyl]amino]-6-phenyl-1,3,5-triazin-2-ol [Hedstrom 2009]; 0.000018 mM for N-[2-(hydroxymethyl)cyclopentyl]-N'-[3-methoxy-4-(1,3-oxazol-5-yl)phenyl]propanediamide [Hedstrom 2009]; 0.000028 mM for (2E)-3-furan-2-yl-N-[3-methoxy-4-(1,3-oxazol-5-yl)phenyl]prop-2-enamide [Hedstrom 2009]; 0.00003 mM for 2-(1-benzothiophen-3-yl)-6-methoxy-5-(1,3-oxazol-5-yl)-1H-indole-3-carbaldehyde [Hedstrom 2009]; 0.000033 mM for 1-methyl-6-[(5-phenyl-1,3-oxazol-2-yl)amino]-1H-indole-3-carbonitrile [Hedstrom 2009]; 0.000035 mM for tert-butyl methyl (1S,4S)-7'-methoxy-3'-methyl-6'-(1,3-oxazol-5-yl)-4'-oxo-3',4'-dihydro-1'H-spiro[cyclopentane-1,2'-quinazoline]-3,4-dicarboxylate [Hedstrom 2009]
IC50 in Homo sapiens: 0.000076 mM for 1-(benzyloxy)-3-(3-pyridin-4-yl-1H-indol-6-yl)urea [Hedstrom 2009]; 0.0005 mM for 5-bromoisoquinolin-6-amine [Hedstrom 2009]; 0.00073 mM for ethyl 9-oxo-9,10-dihydroacridine-1-carboxylate [Hedstrom 2009]; 0.00076 mM for 5-chloro-1,4-dimethyl-2H-cyclopenta[d]pyridazine-6-carbonitrile [Hedstrom 2009]; 0.001 mM for pellynic acid [Hedstrom 2009]; 0.0019 mM for 1,4-dimethyl-6-nitro-2H-cyclopenta[d]pyridazine [Hedstrom 2009]; 0.07 mM for 2264A [Hedstrom 2009]; 0.000012 mM for Mycophenolic acid (pH 7.4, 37°C) [Mitsuhashi 2010]; 0.000019 mM for Mycophenolic acid (pH 7.4, 37°C) [Mitsuhashi 2010]; 0.00015 mM for (4E)-6-(4,6-dihydroxy-7-methyl-3-oxo-1,3-dihydro-2-benzofuran-5-yl)-4-methylhex-4-enoic acid (pH 7.4, 37°C) [Mitsuhashi 2010]; 0.00017 mM for (4E)-6-(4,6-dihydroxy-7-methyl-3-oxo-1,3-dihydro-2-benzofuran-5-yl)-4-methylhex-4-enoic acid (pH 7.4, 37°C) [Mitsuhashi 2010]; 0.00035 mM for (4E)-N-hydroxy-6-(4-hydroxy-6-methoxy-7-methyl-3-oxo-1,3-dihydro-2-benzofuran-5-yl)-4-methylhex-4-enamide (pH 7.4, 37°C) [Mitsuhashi 2010]; 0.00042 mM for (4E)-N-hydroxy-6-(4-hydroxy-6-methoxy-7-methyl-3-oxo-1,3-dihydro-2-benzofuran-5-yl)-4-methylhex-4-enamide (pH 7.4, 37°C) [Mitsuhashi 2010]; 0.0014 mM for methyl (4E)-6-(4-hydroxy-6-methoxy-7-methyl-3-oxo-1,3-dihydro-2-benzofuran-5-yl)-4-methylhex-4-enoate (pH 7.4, 37°C) [Mitsuhashi 2010]; 0.0015 mM for methyl (4E)-6-(4-hydroxy-6-methoxy-7-methyl-3-oxo-1,3-dihydro-2-benzofuran-5-yl)-4-methylhex-4-enoate (pH 7.4, 37°C) [Mitsuhashi 2010]; 0.0041 mM for (4E)-6-[4-(acetyloxy)-6-methoxy-7-methyl-3-oxo-1,3-dihydro-2-benzofuran-5-yl]-4-methylhex-4-enoic acid (pH 7.4, 37°C) [Mitsuhashi 2010]; 0.000001 mM for thiazole-4-carboxamide 2-ethyladenine dinucleotide (pH 8.0, 25°C) [Felczak 2011]; 0.000005 mM for mycophenolic 2-ethyladenosin-5'-yl-difluoromethylenebis(phosphonate) (pH 8.0, 25°C) [Felczak 2011]; 0.000007 mM for Mycophenolic acid (pH 8.0, 25°C) [Felczak 2011]; 0.000013 mM for thiazofurin-5'-yl-2-ethyladenosin-5'-yl-difluromethylene bis(phosphonate) (pH 8.0, 25°C) [Felczak 2011]; 0.000014 mM for thiazole-4-carboxamide 2-ethyladenine dinucleotide (pH 8.0, 25°C) [Felczak 2011]; 0.000016 mM for mycophenolic 2-ethyladenosin-5'-yl-methylenebis(phosphonate) (pH 8.0, 25°C) [Felczak 2011]; 0.00002 mM for 14,16-dihydroxy-3,8-dimethyl-3,4,5,6,9,10-hexahydro-1H-2-benzoxacyclotetradecine-1,7(8H)-dione (pH 8.0, 25°C) [Felczak 2011]; 0.000024 mM for mycophenolic 2-ethyladenosin-5'-yl-difluoromethylenebis(phosphonate) (pH 8.0, 25°C) [Felczak 2011]
IC50 in Homo sapiens: 0.00003 mM for thiazofurin-5'-yl-2-ethyladenosin-5'-yl-difluromethylene bis(phosphonate) (pH 8.0, 25°C) [Felczak 2011]; 0.000033 mM for Mycophenolic acid (pH 8.0, 25°C) [Felczak 2011]; 0.000037 mM for 9-(5-O-[hydroxy[([hydroxy[2-(4-hydroxy-6-methoxy-7-methyl-3-oxo-1,3-dihydro-2-benzofuran-5-yl)ethoxy]phosphoryl]oxy)methyl]phosphoryl]-beta-L-ribofuranosyl)-9H-purin-6-amine (pH 8.0, 25°C) [Felczak 2011]; 0.000038 mM for mycophenolic 2-ethyladenosin-5'-yl-methylenebis(phosphonate) (pH 8.0, 25°C) [Felczak 2011]; 0.000073 mM for 2-ethyl-9-[5-O-[hydroxy(2-[hydroxy[2-(4-hydroxy-6-methoxy-7-methyl-3-oxo-1,3-dihydro-2-benzofuran-5-yl)ethoxy]phosphoryl]ethyl)phosphoryl]-beta-L-ribofuranosyl]-9H-purin-6-amine (pH 8.0, 25°C) [Felczak 2011]; 0.000099 mM for 2-ethyl-9-[5-O-[hydroxy(2-[hydroxy[2-(4-hydroxy-6-methoxy-7-methyl-3-oxo-1,3-dihydro-2-benzofuran-5-yl)ethoxy]phosphoryl]ethyl)phosphoryl]-beta-L-ribofuranosyl]-9H-purin-6-amine (pH 8.0, 25°C) [Felczak 2011]; 0.00011 mM for thiazole-4-carboxamide adenine dinucleotide (pH 8.0, 25°C) [Felczak 2011]; 0.00033 mM for (4E)-6-(4-hydroxy-6-methoxy-7-methyl-3-oxo-1,3-dihydro-2-benzofuran-5-yl)-N-[2-(4-methoxyphenyl)ethyl]-4-methylhex-4-enamide (isoform IMPDH2, at pH 8.6 and 37°C) [BRENDA reference 761611]; 0.00048 mM for (4E)-N-[(4-butylphenyl)methyl]-6-(4-hydroxy-6-methoxy-7-methyl-3-oxo-1,3-dihydro-2-benzofuran-5-yl)-4-methylhex-4-enamide (isoform IMPDH2, at pH 8.6 and 37°C) [BRENDA reference 761611]; 0.0005 mM for (4E)-6-(4-hydroxy-6-methoxy-7-methyl-3-oxo-1,3-dihydro-2-benzofuran-5-yl)-4-methyl-N-[2-(2-methylphenyl)ethyl]hex-4-enamide (isoform IMPDH2, at pH 8.6 and 37°C) [BRENDA reference 761611]; 0.00051 mM for (4E)-N-[2-(2H-1,3-benzodioxol-5-yl)ethyl]-6-(4-hydroxy-6-methoxy-7-methyl-3-oxo-1,3-dihydro-2-benzofuran-5-yl)-4-methylhex-4-enamide (isoform IMPDH2, at pH 8.6 and 37°C) [BRENDA reference 761611]; 0.00057 mM for (4E)-N-[2-(4-chlorophenyl)ethyl]-6-(4-hydroxy-6-methoxy-7-methyl-3-oxo-1,3-dihydro-2-benzofuran-5-yl)-4-methylhex-4-enamide (isoform IMPDH2, at pH 8.6 and 37°C) [BRENDA reference 761611]; 0.0006 mM for (4E)-6-(4-hydroxy-6-methoxy-7-methyl-3-oxo-1,3-dihydro-2-benzofuran-5-yl)-4-methyl-N-[2-(4-methylphenyl)ethyl]hex-4-enamide (isoform IMPDH2, at pH 8.6 and 37°C) [BRENDA reference 761611]; 0.00073 mM for (4E)-N-[2-(2-chlorophenyl)ethyl]-6-(4-hydroxy-6-methoxy-7-methyl-3-oxo-1,3-dihydro-2-benzofuran-5-yl)-4-methylhex-4-enamide (isoform IMPDH2, at pH 8.6 and 37°C) [BRENDA reference 761611]
IC50 in Homo sapiens: 0.00082 mM for (4E)-6-(4-hydroxy-6-methoxy-7-methyl-3-oxo-1,3-dihydro-2-benzofuran-5-yl)-4-methyl-N-[(2R)-2-phenylpropyl]hex-4-enamide (isoform IMPDH2, at pH 8.6 and 37°C) [BRENDA reference 761611]
KM in Homo sapiens: 0.014 mM for IMP [Holmes 1974]; 0.046 mM for NAD+ [Holmes 1974]; 17 mM for K+ [Holmes 1974]; wild type and mutants of type II [Farazi 1997]; overview [Hedstrom 1999]; nucleic acid binding kinetics, recombinant full-length type I isozyme and subdomain [McLean 2004]; ssDNA binding kinetics of wild-type and mutant IMPDH1s [Mortimer 2005]; 0.007 mM for inosine 5'-phosphate (pH 8.0, 37°C, recombinant mutant R224P) [Mortimer 2005]; 0.011 mM for inosine 5'-phosphate (pH 8.0, 37°C, recombinant mutant V268I) [Mortimer 2005]; 0.012 mM for inosine 5'-phosphate (pH 8.0, 37°C, recombinant mutant D226N) [Mortimer 2005]; 0.017 mM for inosine 5'-phosphate (pH 8.0, 37°C, recombinant wild-type enzyme) [Mortimer 2005]; 0.046 mM for NAD+ (pH 8.0, 37°C, recombinant mutant V268I) [Mortimer 2005]; 0.05 mM for NAD+ (pH 8.0, 37°C, recombinant mutant D226N) [Mortimer 2005]; 0.056 mM for NAD+ (pH 8.0, 37°C, recombinant mutant R224P) [Mortimer 2005]; 0.07 mM for NAD+ (pH 8.0, 37°C, recombinant wild-type enzyme) [Mortimer 2005]; 0.004 mM for inosine 5'-phosphate (isoform IMPDH1(514), pH 8.0, 25°C) [Xu 2008]; 0.01 mM for inosine 5'-phosphate (mutant D226N of isoform IMPDH1(595), pH 8.0, 25°C) [Xu 2008]; 0.011 mM for inosine 5'-phosphate (isoform IMPDH1(595), pH 8.0, 25°C) [Xu 2008]; 0.011 mM for inosine 5'-phosphate (mutant D226N of isoform IMPDH1(546), pH 8.0, 25°C) [Xu 2008]; 0.014 mM for NAD+ (isoform IMPDH1(514), pH 8.0, 25°C) [Xu 2008]; 0.015 mM for inosine 5'-phosphate (isoform IMPDH1(546), pH 8.0, 25°C) [Xu 2008]; 0.016 mM for NAD+ (mutant D226N of isoform IMPDH1(595), pH 8.0, 25°C) [Xu 2008]; 0.022 mM for NAD+ (isoform IMPDH1(546), pH 8.0, 25°C) [Xu 2008]; 0.024 mM for NAD+ (mutant D226N of isoform IMPDH1(546), pH 8.0, 25°C) [Xu 2008]; 0.026 mM for NAD+ (isoform IMPDH1(595), pH 8.0, 25°C) [Xu 2008]; 0.0163 mM for NAD+ (wild-type, 37°C, pH 8.0) [Wang 2007]; 0.0227 mM for NAD+ (mutant L263F, 37°C, pH 8.0) [Wang 2007]; 0.042 mM for inosine 5'-phosphate (mutant L263F, 37°C, pH 8.0) [Wang 2007]; 0.0458 mM for inosine 5'-phosphate (wild-type, 37°C, pH 8.0) [Wang 2007]; 0.0092 mM for inosine 5'-phosphate (type 2 isozyme, in the presence of 0.39 mM K+) [Pimkin 2009a]; 0.014 mM for inosine 5'-phosphate (type 1 isozyme, in the presence of 0.65 mM K+) [Pimkin 2009a]; 0.032 mM for NAD+ (type 2 isozyme, in the presence of 0.39 mM K+) [Pimkin 2009a]; 0.042 mM for NAD+ (type 1 isozyme, in the presence of 0.65 mM K+) [Pimkin 2009a]; 0.006 mM for NAD+ (pH 8.0, 25°C) [Riera 2008]
KM in Homo sapiens: 0.00157 mM for NAD+ [Gensburger 2009]; 0.00455 mM for inosine 5'-phosphate [Gensburger 2009]; 0.0033 mM for IMP (at pH 8.0 and 25°C) [Yu 2019]; 0.007 mM for NAD+ (at pH 8.0 and 25°C) [Yu 2019]
kcat in Homo sapiens: 0.0233 s-1 for IMP (type II) [Hager 1995]; 0.03 s-1 for IMP (type I) [Hager 1995]; various substrates [Carr 1993]; 0.0217 s-1 for NAD+ (type II enzyme) [Carr 1993]; 0.025 s-1 for NAD+ (type I enzyme) [Carr 1993]; overview [Hedstrom 1999]; 0.7 s-1 for NAD+ (pH 8.0, 37°C, recombinant mutant D226N) [Mortimer 2005]; 0.8 s-1 for NAD+ (pH 8.0, 37°C, recombinant mutant V268I) [Mortimer 2005]; 0.9 s-1 for NAD+ (pH 8.0, 37°C, recombinant mutant A285T) [Mortimer 2005]; 1.2 s-1 for NAD+ (pH 8.0, 37°C, recombinant wild-type enzyme) [Mortimer 2005]; 1.3 s-1 for NAD+ (pH 8.0, 37°C, recombinant mutant R224P) [Mortimer 2005]; 0.18 s-1 for inosine 5'-phosphate (isoform IMPDH1(595), pH 8.0, 25°C) [Xu 2008]; 0.22 s-1 for inosine 5'-phosphate (isoform IMPDH1(546), pH 8.0, 25°C) [Xu 2008]; 0.22 s-1 for inosine 5'-phosphate (mutant D226N of isoform IMPDH1(595), pH 8.0, 25°C) [Xu 2008]; 0.24 s-1 for inosine 5'-phosphate (mutant D226N of isoform IMPDH1(546), pH 8.0, 25°C) [Xu 2008]; 0.31 s-1 for inosine 5'-phosphate (isoform IMPDH1(514), pH 8.0, 25°C) [Xu 2008]; 0.17 s-1 for inosine 5'-phosphate (mutant L263F, 37°C, pH 8.0) [Wang 2007]; 1.47 s-1 for inosine 5'-phosphate (wild-type, 37°C, pH 8.0) [Wang 2007]; 1.4 s-1 for inosine 5'-phosphate (type 2 isozyme, in the presence of 0.39 mM K+) [Pimkin 2009a]; 1.8 s-1 for inosine 5'-phosphate (type 1 isozyme, in the presence of 0.65 mM K+) [Pimkin 2009a]; 0.39 s-1 for NAD+ (pH 8.0, 25°C) [Riera 2008]; 0.22 s-1 for NAD+ (at pH 8.0 and 25°C) [Yu 2019]; 0.22 s-1 for IMP (at pH 8.0 and 25°C) [Yu 2019]
Specific activity in Homo sapiens: 1.3 µmol/min/mg [Hager 1995]; activity is higher in erythrocytes than in mononuclear cells [Albrecht 2000]; activity in whole blood cells after application of prodrug mycophenolate mofetil [Vethe 2006]
Function in Homo sapiens: physiological function (mutations in the CBS subdomain of IMPDH1 account for 2-3% of autosomal dominant retinitis pigmentosa) [Hedstrom 2009]; physiological function (is a key enzyme in the biosynthesis of purine nucleotides) [Shu 2008]; physiological function (is a key enzyme in the biosynthesis of purine nucleotides. Mutations in the type I gene cause the RP10 form of autosomal dominant retinitis pigmentosa) [Shu 2008]; physiological function (presence of rs11706052 polymorphism reduces the antiproliferative effect of mycophenolic acid on lymphocytes by approximately 50% compared with the IMPDH2 wild-type form at therapeutic relevant concentrations of 10 microM/l and 25 microM/l) [Winnicki 2010]; metabolism (isiform IMPDH2 undergoes time-dependent proteolysis with the protease-sensitive region mapping within the catalytic domain. Both IMPDH1 and IMPDH2 proteins show reduced proteolysis with pre-incubation of IMP. The presence of AMP results in significant protection of IMPDH2, via a mechanism involving conformational changes upon nucleotide binding to the Bateman domain without affecting catalytic activity) [Thomas 2012]; metabolism (isoform IMPDH1 undergoes time-dependent proteolysis with the protease-sensitive region mapping within the catalytic domain. Both IMPDH1 and IMPDH2 proteins show reduced proteolysis with pre-incubation of IMP. The presence of ATP results in significant protection of IMPDH1, via a mechanism involving conformational changes upon nucleotide binding to the Bateman domain without affecting catalytic activity. Mutation R224P, responsible for retinitis pigmentosa, abolishes ATP binding and nucleotide protection and this correlates with an altered propensity to cluster) [Thomas 2012]; siRNA knockdown of serine hydroxymethyltransferase-2, SHMT2, or dihydrofolate reductase, DHFR, leads to increased rod and ring (RR) formation. IMPDH-containing RR structures can form in mammalian cells [Calise 2016]; physiological function (inosine monophosphate dehydrogenase (IMPDH), a key enzyme leading to GMP and GTP biosynthesis. Rod and ring (RR) formation from IMP dehydrogenase is regulated through the one-carbon metabolic pathway. RR formation is induced by IMPDH inhibitors as well as glutamine deprivation. Because RR assembly occurs when guanine nucleotide biosynthesis is inhibited, and because RRs rapidly disassemble after the addition of guanine nucleotide precursors, RR formation might be an adaptive homeostatic mechanism, allowing IMPDH to sense changes in the one-carbon folate pathway, detailed overview) [Calise 2016]
Function in Homo sapiens: physiological function (the enzyme catalyzes a crucial step in the de novo synthesis of guanine nucleotides. It oxidizes inosine 5'-monophosphate (IMP) to xanthosine 5'-monophosphate (XMP) in a nicotinamide adenine dinucleotide (NAD+)-dependent manner. The enzyme has a critical position in the purine biosynthesis pathway) [Dunkern 2014]; physiological function (the enzyme selectively inhibits cell and tumor growth of ASCL1Low small cell lung cancer cells) [Huang 2018]
Expression in Homo sapiens: up-regulated (enhanced expression of the type 2 isozyme in leukemias and other proliferating human cells) [Pimkin 2009a]; up-regulated (increase in IMPDH activity in erythrocytes after kidney transplantation) [Mino 2009]
Localisation in Homo sapiens: cytosol [Holmes 1974, Xu 2008]; nucleus [McLean 2004, Mortimer 2005]; cytoplasm [Mortimer 2005]
Source tissue in Homo sapiens: bone marrow [Weber 1989]; cell culture [Weber 1989]; erythroleukemia cell [Weber 1989]; hepatoma cell [Weber 1989]; HL-60 cell (leukemic cell line) [Weber 1989]; K-562 cell [Weber 1989, Yamada 1990, Shu 2008]; myelocytic leukemia cell [Weber 1989]; B-lymphoblast [Yamada 1990]; BALL-1 cell [Yamada 1990]; MOLT-4F cell [Yamada 1990]; placenta [Holmes 1974]; lymphoblast [Xiang 1996]; lymphocyte [Xiang 1996, Watkins 2006, Vethe 2006, Gensburger 2009, Shu 2008, Winnicki 2010]; erythrocyte [Albrecht 2000, Mino 2009]; mononuclear cell [Albrecht 2000, Sanquer 2008]; lymphocyte (peripheral blood lymphocytes) [Dhar 2003]; B-lymphocyte [Beevers 2006, Dubsky 2006, Chong 2006]; T-lymphocyte [Beevers 2006, Dubsky 2006, Chong 2006]; dendritic cell (CD14+-derived dendritic cells) [Dubsky 2006]; CEM cell (HGPRT-deficient acute lymphoblastic leukemia cell line) [Ji 2006]; K6H6/B5 cell (HGPRT-deficient hybridoma cell line) [Ji 2006]; MCF7 cell (breast cancer cell line) [Ji 2006]; JURKAT cell [Chong 2006, Gensburger 2009]; umbilical vein endothelial cell (i.e. HUVEC) [Chong 2006]; kidney [Vethe 2006]; retina (retinal-specific isoforms IMPDH1(546) and IMPDH1(595)) [Xu 2008]; blood [Haglund 2008, Bremer 2008]; peripheral blood mononuclear cell [Haglund 2008, Hedstrom 2009, Glander 2009]; blood (whole blood) [Sanquer 2008]; retina (isoform IMPDH1 undergoes alternate splicing to produce at least two retinal isoforms. The abundance of isoforms differs between the species) [Spellicy 2007]; MOLT-4 cell (leukemia cell) [Vethe 2007]; reticulocyte [Bremer 2008]; T-cell (CD4+) [Bremer 2008]; myeloma cell [Hedstrom 2009]; prostate cancer cell [Hedstrom 2009]; retina [Hedstrom 2009]; retina (IMPDH1 predominates in the adult retina) [Hedstrom 2009]; spleen [Hedstrom 2009]; carcinoma cell [Shu 2008]; carcinoma cell (type II isoform predominates) [Shu 2008]; leukocyte [Shu 2008]; leukocyte (type I isoform is prevalent) [Shu 2008]; lymphocyte (type I isoform is prevalent) [Shu 2008]; type II isoform predominates in proliferating cells and is upregulated in neoplastic cells [Shu 2008]; plasma [Brandhorst 2008]; HT-29 cell [Dairaku 2010]; HeLa cell [Calise 2016]; HEP-3B cell [Calise 2016]; erythrocyte (from healthy adults and paediatric patients on thiopurine therapy) [BRENDA reference 740801]; HCC-33 cell [Huang 2018]; NCI-H1522 cell [Huang 2018]; NCI-H1628 cell [Huang 2018]; NCI-H1672 cell [Huang 2018]; NCI-H1836 cell [Huang 2018]; NCI-H2029 cell [Huang 2018]; NCI-H211 cell [Huang 2018]
Source tissue in Homo sapiens: NCI-H2141 cell [Huang 2018]; NCI-H2171 cell [Huang 2018]; NCI-H3282 cell [Huang 2018]; NCI-H524 cell [Huang 2018]; NCI-H526 cell [Huang 2018]; NCI-H60 cell [Huang 2018]; NCI-H82 cell [Huang 2018]; small cell lung cancer cell [Huang 2018]; breast cancer cell [BRENDA reference 761611]; DU-145 cell [BRENDA reference 761611]; glioblastoma cell [BRENDA reference 761611]; MDA-MB-231 cell [BRENDA reference 761611]; prostate gland cancer cell [BRENDA reference 761611]; U-87MG cell [BRENDA reference 761611]; HEK-293T cell [Fernandez-Justel 2019]
Variants in Homo sapiens: A462T (increase in the Ki for mycophenolic acid) [Farazi 1997]; F465S/N470G (increase in the Ki for mycophenolic acid) [Farazi 1997]; Q277R (increase in the Ki for mycophenolic acid) [Farazi 1997]; Q277R/A462T (increase in the Ki for mycophenolic acid) [Farazi 1997]; Q441E (less than 0.045% of wild type activity, therefore no further characterization possible) [Digits J.A.; Hedstrom L. 1999]; R322K (less than 0.045% of wild type activity, therefore no further characterization possible) [Digits J.A.; Hedstrom L. 1999]; R322K/Q441E (less than 0.045% of wild type activity, therefore no further characterization possible) [Digits J.A.; Hedstrom L. 1999]; A285T (site-directed mutagenesis of IMPDH1, similar activity and protein stability compared to the wild-type enzyme) [Mortimer 2005]; D226N (naturally occuring mutation causing autosomal dominant retinitis pigmentosa, site-directed mutagenesis of IMPDH1, similar activity and protein stability compared to the wild-type enzyme) [Mortimer 2005]; R224P (naturally occuring mutation causing autosomal dominant retinitis pigmentosa, site-directed mutagenesis of IMPDH1, the mutant shows altered subcellular localization compared to the wild-type enzyme, similar activity and protein stability compared to the wild-type enzyme) [Mortimer 2005]; V268I (site-directed mutagenesis of IMPDH1, pathogenic mutation, the mutant shows altered subcellular localization compared to the wild-type enzyme, similar activity and protein stability compared to the wild-type enzyme) [Mortimer 2005]; construction of umbilical vein endothelial cell IMPDH-1 knockout lines [Chong 2006]; D226N (mutant of isoform IMPDH1(546), and mutant of isoform IMPDH1(595), both are localized to cytosol and exhibit kinetic parameters identical to wild-type) [Xu 2008]; L263F (site-directed mutagenesis, about 10% of wild-type activity) [Wang 2007]; identification of nine genetic variants in type II enzyme [Wang 2007]; C331A (mutated type 2 isozyme in the inosine 5'-phosphate binding site, which results in less than 0.1% activity) [Pimkin 2009a]; D364A (mutated type 2 isozyme in the inosine 5'-phosphate binding site, which results in less than 0.1% activity) [Pimkin 2009a]; G326A (mutated type 2 isozyme in the inosine 5'-phosphate binding site, which results in less than 0.1% activity) [Pimkin 2009a]; K409A (mutated type 2 isozyme, low-activity protein with increased Km value) [Pimkin 2009a]; M70A (mutated type 2 isozyme, low-activity protein with increased Km value) [Pimkin 2009a]
Variants in Homo sapiens: S329A (mutated type 2 isozyme, increases the Km for both inosine 5'-phosphate and NAD without altering kcat) [Pimkin 2009a]; Y111A (mutated type 2 isozyme, low-activity protein with increased Km value) [Pimkin 2009a]; D226N (IMPDH1 polymorphism, which is associated with retinal degeneration) [Hedstrom 2009]; D301N (IMPDH1 polymorphism, which does not affect protein function) [Hedstrom 2009]; G324D (IMPDH1 polymorphism, which does not affect protein function) [Hedstrom 2009]; G519R (IMPDH1 polymorphism, which does not affect protein function) [Hedstrom 2009]; H296R (IMPDH1 polymorphism, which does not affect protein function) [Hedstrom 2009]; H372P (IMPDH1 polymorphism, which is associated with retinal degeneration) [Hedstrom 2009]; L263F (IMPDH2 polymorphism, which decreases the value of kcat by a factor of 10) [Hedstrom 2009]; N198K (IMPDH1 polymorphism, which is associated with retinal degeneration and with Leber congenital amaurosis) [Hedstrom 2009]; R105W (IMPDH1 polymorphism, which is associated with retinal degeneration and with Leber congenital amaurosis) [Hedstrom 2009]; R224P (IMPDH1 polymorphism, which is associated with retinal degeneration) [Hedstrom 2009]; R231P (IMPDH1 polymorphism, which causes autosomal dominant retinitis pigmentosa) [Hedstrom 2009]; T116M (IMPDH1 polymorphism, which is associated with retinal degeneration) [Hedstrom 2009]; V268I (IMPDH1 polymorphism, which is associated with retinal degeneration) [Hedstrom 2009]; D226N (the mutant enzyme cannot be allosterically inhibited in vitro neither by GTP/GDP) [Fernandez-Justel 2019]; K238E (the mutant enzyme cannot be allosterically inhibited in vitro neither by GTP/GDP) [Fernandez-Justel 2019]; L227P (the mutant enzyme cannot be allosterically inhibited in vitro neither by GTP/GDP) [Fernandez-Justel 2019]; N198K (the mutant enzyme cannot be allosterically inhibited in vitro neither by GTP/GDP) [Fernandez-Justel 2019]; R224P (the mutant enzyme cannot be allosterically inhibited in vitro neither by GTP/GDP) [Fernandez-Justel 2019]; R231P (the mutant enzyme cannot be allosterically inhibited in vitro neither by GTP/GDP) [Fernandez-Justel 2019]; Y12A (the mutation abrogates polymerization of the enzyme. Mutant enzymes remain as monodisperse tetramers in solution) [Fernandez-Justel 2019]

References:
[Weber 1989] Weber, G.; Yamaji, Y.; Olah, E.; Natsumeda, Y.; Jayaram, H.N.; Lapis, E.; Zhen, W.; Prajda, N.; Hoffman, R.; Tricot, G.J. Clinical and molecular impact of inhibition of IMP dehydrogenase activity by tiazofurin (1989), Adv. Enzyme Regul., 28, 335-356.
[Yamada 1990] Yamada, Y.; Goto, H.; Yoshino, M.; Ogasawara, N. IMP dehydrogenase and action of antimetabolites in human cultured blast cells (1990), Biochim. Biophys. Acta, 1051, 209-214.
[Holmes 1974] Holmes, E.W.; Pehlke, D.M.; Kelley, W.N. Human IMP dehydrogenase. Kinetics and regulatory properties (1974), Biochim. Biophys. Acta, 364, 209-217.
[Hager 1995] Hager, P.W.; Collafrt, F.R.; Huberman, E.; Bitchell, B.S. Recombinant human inosine monophosphate dehydrogenase type I and type II proteins (1995), Biochem. Pharmacol., 49, 1323-1329.
[Xiang 1996] Xiang,B.; Taylor, J.C.; Markham, G.D. Monovalent cation activation and kinetic mechanism of inosine 5'-monophosphate dehydrogenase (1996), J. Biol. Chem., 271, 1435-1440.
[Farazi 1997] Farazi, t.; Leichman, J.; Harris, T.; Cahoon, M.; Hedstrom, L. Isolation and characterization onf mycophenolic acid-resistant mutants of inosine-5'-monophosphate dehydrogenase (1997), J. Biol. Chem., 272, 961-965.
[Carr 1993] Carr, S.F.; Papp, E.; Wu, J.C.; Natsumeda, Y. Characterization of human type I and type II IMP dehydrogenases (1993), J. Biol. Chem., 36, 27286-27290.
[Hedstrom 1999] Hedstrom, L. IMP dehydrogenase: Mechanism of action and inhibition (1999), Curr. Med. Chem., 6, 545-560.
[Digits J.A.; Hedstrom L. 1999] Digits J.A.; Hedstrom L. Species-specific inhibition of inosine 5'-monophosphate dehydrogenase by mycophenolic acid (1999), Biochemistry, 38, 15388-15397.
[Albrecht 2000] Albrecht,W.; Storck, M.; Pretsch, E.; Martin, W.; Abendroth, D. Development and application of a hight-performance liquid chromatography-based assay for determination of the activity of inosine 5'-monophosphate dehydrogenase in whole blood and isolated mononuclear cells (2000), Ther. Drug Monit., 22, 283-294.
[McLean 2004] McLean, J.E.; Hamaguchi, N.; Belenky, P.; Mortimer, S.E.; Stanton, M.; Hedstrom, L. Inosine 5'-monophosphate dehydrogenase binds nucleic acids in vitro and in vivo (2004), Biochem. J., 379, 243-251.
[Mortimer 2005] Mortimer, S.E.; Hedstrom, L. Autosomal dominant retinitis pigmentosa mutations in inosine 5-monophosphate dehydrogenase type I disrupt nucleic acid binding (2005), Biochem. J., 390, 41-47.
[Dhar 2003] Dhar, T.G.M.; Shen, Z.; Gu, H.H.; Chen, P.; Norris, D.; Watterson, S.H.; Ballentine, S.K.; Fleener, C.A.; Rouleau, K.A.; Barrish, J.C.; Townsend, R.; Hollenbaugh, D.L.; Iwanowicz, E.J. 3-Cyanoindole-based inhibitors of inosine monophosphate dehydrogenase: synthesis and initial structureactivity relationships (2003), Bioorg. Med. Chem. Lett., 13, 3557-3560.
[Beevers 2006] Beevers, R.E.; Buckley, G.M.; Davies, N.; Fraser, J.L.; Galvin, F.C.; Hannah, D.R.; Haughan, A.F.; Jenkins, K.; Mack, S.R.; Pitt, W.R.; Ratcliffe, A.J.; Richard, M.D.; Sabin, V.; Sharpe, A.; Williams, S.C. Low molecular weight indole fragments as IMPDH inhibitors (2006), Bioorg. Med. Chem. Lett., 16, 2535-2538.
[Watkins 2006] Watkins, W.J.; Chen, J.M.; Cho, A.; Chong, L.; Collins, N.; Fardis, M.; Huang, W.; Hung, M.; Kirschberg, T.; Lee, W.A.; Liu, X.; Thomas, W.; Xu, J.; Zeynalzadegan, A.; Zhang, J. Phosphonic acid-containing analogues of mycophenolic acid as inhibitors of IMPDH (2006), Bioorg. Med. Chem. Lett., 16, 3479-3483.
[Dubsky 2006] Dubsky, P.C.; Friedl, J.; Stift, A.; Bachleitner-Hofmann, T.; Jakesz, R.; Gnant, M.F.; Weigel, G. Inosine 5-monophosphate dehydrogenase inhibition by mycophenolic acid impairs maturation and function of dendritic cells (2006), Clin. Chim. Acta, 364, 139-147.
[Ji 2006] Ji, Y.; Gu, J.; Makhov, A.M.; Griffith, J.D.; Mitchell, B.S. Regulation of the interaction of inosine monophosphate dehydrogenase with mycophenolic acid by GTP (2006), J. Biol. Chem., 281, 206-212.
[Chong 2006] Chong, C.R.; Qian, D.Z.; Pan, F.; Wei, Y.; Pili, R.; Sullivan, D.J.; Liu, J.O. Identification of type 1 inosine monophosphate dehydrogenase as an antiangiogenic drug target (2006), J. Med. Chem., 49, 2677-2680.
[Vethe 2006] Vethe, N.T.; Mandla, R.; Line, P.D.; Midtvedt, K.; Hartmann, A.; Bergan, S. Inosine monophosphate dehydrogenase activity in renal allograft recipients during mycophenolate treatment (2006), Scand. J. Clin. Lab. Invest., 66, 31-44.
[Xu 2008] Xu, D.; Cobb, G.; Spellicy, C.J.; Bowne, S.J.; Daiger, S.P.; Hedstrom, L. Retinal isoforms of inosine 5-monophosphate dehydrogenase type 1 are poor nucleic acid binding proteins (2008), Arch. Biochem. Biophys., 472, 100-104.
[Haglund 2008] Haglund, S.; Taipalensuu, J.; Peterson, C.; Almer, S. IMPDH activity in thiopurine-treated patients with inflammatory bowel disease - relation to TPMT activity and metabolite concentrations (2008), Br. J. Clin. Pharmacol., 65, 69-77.
[Sanquer 2008] Sanquer, S.; Maison, P.; Tomkiewicz, C.; Macquin-Mavier, I.; Legendre, C.; Barouki, R.; Lang, P. Expression of inosine monophosphate dehydrogenase type I and type II after mycophenolate mofetil treatment: a 2-year follow-up in kidney transplantation (2008), Clin. Pharmacol. Ther., 83, 328-335.
[Spellicy 2007] Spellicy, C.J.; Daiger, S.P.; Sullivan, L.S.; Zhu, J.; Liu, Q.; Pierce, E.A.; Bowne, S.J. Characterization of retinal inosine monophosphate dehydrogenase 1 in several mammalian species (2007), Mol. Vis., 13, 1866-1872.
[Wang 2007] Wang, J.; Zeevi, A.; Webber, S.; Girnita, D.M.; Addonizio, L.; Selby, R.; Hutchinson, I.V.; Burckart, G.J. A novel variant L263F in human inosine 5-monophosphate dehydrogenase 2 is associated with diminished enzyme activity (2007), Pharmacogenet. Genomics, 17, 283-290.
[Vethe 2007] Vethe, N.T.; Bremer, S.; Bergan, S. IMP dehydrogenase basal activity in MOLT-4 human leukaemia cells is altered by mycophenolic acid and 6-thioguanosine (2007), Scand. J. Clin. Lab. Invest., 68, 277-285.
[Bremer 2008] Bremer, S.; Mandla, R.; Vethe, N.T.; Rasmussen, I.; Rootwelt, H.; Line, P.D.; Midtvedt, K.; Bergan, S. Expression of IMPDH1 and IMPDH2 after transplantation and initiation of immunosuppression (2008), Transplantation, 85, 55-61.
[Pimkin 2009a] Pimkin, M.; Markham, G. Inosine 5-monophosphate dehydrogenase (2009), Adv. Enzymol. Relat. Areas Mol. Biol., 76, 1-53.
[Riera 2008] Riera, T.V.; Wang, W.; Josephine, H.R.; Hedstrom, L. A kinetic alignment of orthologous inosine-5-monophosphate dehydrogenases (2008), Biochemistry, 47, 8689-8696.
[Hedstrom 2009] Hedstrom, L. IMP dehydrogenase: Structure, mechanism, and inhibition (2009), Chem. Rev., 109, 2903-2928.
[Gensburger 2009] Gensburger, O.; Picard, N.; Marquet, P. Effect of mycophenolate acyl-glucuronide on human recombinant type 2 inosine monophosphate dehydrogenase (2009), Clin. Chem., 55, 986-993.
[Mino 2009] Mino, Y.; Naito, T.; Otsuka, A.; Ozono, S.; Kagawa, Y.; Kawakami, J. Inosine monophosphate dehydrogenase activity depends on plasma concentrations of mycophenolic acid and its glucuronides in kidney transplant recipients (2009), Clin. Chim. Acta, 409, 56-61.
[Shu 2008] Shu, Q.; Nair, V. Inosine monophosphate dehydrogenase (IMPDH) as a target in drug discovery (2008), Med. Res. Rev., 28, 219-232.
[Winnicki 2010] Winnicki, W.; Weigel, G.; Sunder-Plassmann, G.; Bajari, T.; Winter, B.; Herkner, H.; Sengoelge, G. An inosine 5-monophosphate dehydrogenase 2 single-nucleotide polymorphism impairs the effect of mycophenolic acid (2010), Pharmacogenomics J., 10, 70-76.
[Brandhorst 2008] Brandhorst, G.; Marquet, P.; Shaw, L.M.; Liebisch, G.; Schmitz, G.; Coffing, M.J.; Domke, I.; Streit, F.; Luthe, H.; Oellerich, M. Multicenter evaluation of a new inosine monophosphate dehydrogenase inhibition assay for quantification of total mycophenolic acid in plasma (2008), Ther. Drug Monit., 30, 428-433.
[Glander 2009] Glander, P.; Sombogaard, F.; Budde, K.; van Gelder, T.; Hambach, P.; Liefeldt, L.; Lorkowski, C.; Mai, M.; Neumayer, H.H.; Vulto, A.G.; Mathot, R.A. Improved assay for the nonradioactive determination of inosine 5-monophosphate dehydrogenase activity in peripheral blood mononuclear cells (2009), Ther. Drug Monit., 31, 351-359.
[Mitsuhashi 2010] Mitsuhashi, S.; Takenaka, J.; Iwamori, K.; Nakajima, N.; Ubukata, M. Structure-activity relationships for inhibition of inosine monophosphate dehydrogenase and differentiation induction of K562 cells among the mycophenolic acid derivatives (2010), Bioorg. Med. Chem., 18, 8106-8111.
[Felczak 2011] Felczak, K.; Chen, L.; Wilson, D.; Williams, J.; Vince, R.; Petrelli, R.; Jayaram, H.N.; Kusumanchi, P.; Kumar, M.; Pankiewicz, K.W. Cofactor-type inhibitors of inosine monophosphate dehydrogenase via modular approach: Targeting the pyrophosphate binding sub-domain (2011), Bioorg. Med. Chem., 19, 1594-1605.
[Dairaku 2010] Dairaku, I.; Han, Y.; Yanaka, N.; Kato, N. Inhibitory effect of curcumin on IMP dehydrogenase, the target for anticancer and antiviral chemotherapy agents (2010), Biosci. Biotechnol. Biochem., 74, 185-187.
[Thomas 2012] Thomas, E.C.; Gunter, J.H.; Webster, J.A.; Schieber, N.L.; Oorschot, V.; Parton, R.G.; Whitehead, J.P. Different characteristics and nucleotide binding properties of inosine monophosphate dehydrogenase (IMPDH) isoforms (2012), PLoS ONE, 7, e51096.
[Calise 2016] Calise, S.J.; Purich, D.L.; Nguyen, T.; Saleem, D.A.; Krueger, C.; Yin, J.D.; Chan, E.K. Rod and ring formation from IMP dehydrogenase is regulated through the one-carbon metabolic pathway (2016), J. Cell Sci., 129, 3042-3052.
[BRENDA reference 740801] BRENDA reference 740801 
[Dunkern 2014] Dunkern, T.; Chavan, S.; Bankar, D.; Patil, A.; Kulkarni, P.; Kharkar, P.S.; Prabhu, A.; Goebel, H.; Rolser, E.; Burckhard-Boer, W.; Arumugam, P.; Makhija, M.T. Design, synthesis and biological evaluation of novel inosine 5-monophosphate dehydrogenase (IMPDH) inhibitors (2014), J. Enzyme Inhib. Med. Chem., 29, 408-419.
[Huang 2018] Huang, F.; Ni, M.; Chalishazar, M.D.; Huffman, K.E.; Kim, J.; Cai, L.; Shi, X.; Cai, F.; Zacharias, L.G.; Ireland, A.S.; Li, K.; Gu, W.; Kaushik, A.K.; Liu, X.; Gazdar, A.F.; Oliver, T.G.; Minna, J.D.; Hu, Z.; DeBerardinis, R.J. Inosine monophosphate dehydrogenase dependence in a subset of small cell lung cancers (2018), Cell Metab., 28, 369-382.e5 .
[Yu 2019] Yu, R.; Kim, Y.; Maltseva, N.; Braunstein, P.; Joachimiak, A.; Hedstrom, L. Oxanosine monophosphate is a covalent inhibitor of inosine 5'-monophosphate dehydrogenase (2019), Chem. Res. Toxicol., 32, 456-466 .
[BRENDA reference 761611] BRENDA reference 761611 
[Fernandez-Justel 2019] Fernandez-Justel, D.; Nunez, R.; Martin-Benito, J.; Jimeno, D.; Gonzalez-Lopez, A.; Soriano, E.M.; Revuelta, J.L.; Buey, R.M. A nucleotide-dependent conformational switch controls the polymerization of human IMP dehydrogenases to modulate their catalytic activity (2019), J. Mol. Biol., 431, 956-969 .